Thymidine phosphorylase (TYMP, UniProt P19971)

Organism: Homo sapiens
EC: 2.4.2.4

Function
May have a role in maintaining the integrity of the blood vessels. Has growth promoting activity on endothelial cells, angiogenic activity in vivo and chemotactic activity on endothelial cells in vitro. Catalyzes the reversible phosphorolysis of thymidine. The produced molecules are then utilized as carbon and energy sources or in the rescue of pyrimidine bases for nucleotide synthesis.

Reactions catalysed
Deoxyuridine + Phosphate => Uracil + Deoxyribose 1-phosphate
Thymidine + Phosphate => Thymine + Deoxyribose 1-phosphate
5'-Deoxy-5-fluorouridine + Phosphate => Fluorouracil + 5-Deoxyribose-1-phosphate
Fluorouracil + Deoxyribose 1-phosphate <=> Floxuridine + Phosphate